A pathway in Homo sapiens.

Steps of the pathway (the order is not curated; it follows the arrows of the diagram):
1. PLCG1 {P} -> IP3 (dashed line)
2. IP3 -> Calmodulin (dashed line)
3. vesicle is linked to Ligand
4. CD4 -> LCK {P} (TCR stimlation induces the association of LCK and CD4 in CemT4 cells.)
5. LCK {P} -> CD247
6. LCK {P} -> ZAP70 {P} (TCR stimulation leads to phosphorylation of ZAP70 by LCK on Tyr474 which efficiently interacts with Shc in activated Jurkat cells.)
7. LCK {P} -> PTK2B
8. LCK {P} -> ITK {P} + SH2B3 + LCP2 {P}
9. CD247 -> ZAP70 {P} (TCR stimulation leads to tyrosine phosphorylation of CD3E and its binding to the SH2 domains of ZAP-70 in Jurkat T cells.)
10. ZAP70 {P} -> ZAP70 {P}
11. ZAP70 {P} -> GRB2 {P} + CBL + CBLB
12. ZAP70 {P} -> LAT {P}
13. ZAP70 {P} -> CRK (TCR stimulation induces Lck dependent phosphorylation of Tyr 315 residue on ZAP-70 leading to its association with CrkII in Jurkat T cells.)
14. ZAP70 {P} -> LCP2 {P}
15. GRB2 {P} -> SOS1 (Upon TCR activation GRB2 associate with SOS1 in Jurkat T cells and thymocytes)
16. SOS1 -> HRAS {GTP} (dashed line)
17. HRAS {GTP} -> RAF1 {P} (dashed line)
18. RAF1 {P} -> MAP2K1 {P} + MAPK8 {P} (dashed line)
19. LAT {P} -> PIK3R1
20. LAT {P} -> GRB2 {P} + GAB2 {P} (Upon TCR activation, LAT associates with GRB2 in human Jurkat T cells.)
21. LAT {P} -> GRAP2 + PLCG1 {P} (Upon TCR activation, LAT associates with GRAP2 in Jurkat T cells.)
22. GRAP2 -> MAP4K1
23. MAP4K1 -> DBNL
24. MAP4K1 -> CARD11
25. MAP4K1 -> IKBKB {P} (HPK1 interacts with IKKط®آ² in T cells and mediates phosphorylation of IKKط®آ² and activation of NF-ط®ط›B upon TCR stimulation)
26. IKBKB {P} -> NFKBIA {P} (Stimulation of TCR induces the phosphorylation of NFKBIA by IKBKB)
27. NFKBIA {P} -> NFKB1 (dashed line)
28. CRK -> MAP4K1
29. LCP2 {P} -> NCK1 + FYB (FYB1) + VAV1 {P} + VAV3 {P} + PLCG1 {P} + GRAP2
30. NCK1 -> PAK1 (TCR induces association of Pak1 with Nck leading to activation of Pak1 independent of Ras activation or calcium flux in Jurkat T cells.)
31. ITK {P} -> LCP2 {P} (Upon TCR activation LCP2 and ITK associate in human Jurkat T cells)
32. ITK {P} -> PLCG1 {P}
33. PLCG1 {P} -> DAG (dashed line)
34. DAG -> PRKCD {P} (dashed line)
35. DAG -> PRKCQ {P} (dashed line)
36. PRKCQ {P} -> CARD11 (dashed line)
37. CD8A -> LCK {P}
38. ICOS -> PIK3R1 (Upon TCR activation ICOS associates with PIK3R1 and PIK3R2 in human Jurkat T cells.)
39. CD28 -> PIK3R1 (Upon TCR activation CD28 associates with PIK3R1 and with PIK3R2 in human Jurkat T cells.)
40. CD3E -> ZAP70 {P}
41. FYN {P} -> ITPR1
42. FYN {P} -> CD247 {P} (TCR stimulation leads to phosphorylation of TCR-zeta by FYN in Sf21 cells.)
43. FYN {P} -> SKAP1 (SKAP55 interacts with Fyn kinase in response to TCR activation in Jurkat cells and that Fyn kinase activity is required for this interaction.)
44. FYN {P} -> PTK2B
45. FYN {P} -> FYB (FYB1)
46. CD247 {P} -> SHC1 {P}
47. SHC1 {P} -> GRB2 {P}
48. PIK3R2 -> PDPK1 (dashed line)
49. PDPK1 -> AKT1 (dashed line)
50. AKT1 -> PRKCQ {P}
51. AKT1 -> MAP3K8 (dashed line)
52. MAP3K8 -> MAP3K14 (TCR activation induces the association of Cot/TPL2 with NIK in human Jurkat T cells.)
53. MAP3K14 -> CHUK {P} (dashed line)
54. CHUK {P} -> NFKBIA {P}
55. CBLB -> CRKL
56. CBL -> GRB2 {P}
57. GAB2 {P} -> PTPN11 (TCR stimulation leads to phosphorylation of Gab2 by ZAP-70 and its association with SHP2 in Jurkat T cells.)
58. WAS -> CDC42 + PSTPIP1
59. WAS -> Actin (dashed line)
60. Calcineurin -> NFATC2 (dashed line)
61. RIPK2 -> BCL10 {P, Ub} (Upon TCR activation RIPK2 associate with BCL10 in Jurkat T cells.)
62. MALT1 -> TRAF6 (TCR stimulation induces the oligomerization of MALT1 Oligomerized MALT1 associates with TRAF6 in human Jurkat T cells.; The interaction enhances oligomerization and subsequent ubiquitination of TRAF6 and NEMO, thereby resulting in the activation of TAK1 and IKK.)
63. TRAF6 -> MAP3K7 (dashed line)
64. TRAF6 -> IKBKG (dashed line)
65. MAP3K7 -> IKBKG (dashed line)
66. NFATC1 -> NFATC2 (dashed line)
67. MAP2K2 {P} -> MAPK1 {P} (dashed line)
68. MAPK14 {P} -> CREB1 {P} (dashed line)
69. MAPK14 {P} -> MAPK14 {P} (dashed line)
70. CREB1 {P} -> CREB1 {P} (dashed line)
71. MAPK14 {P} -> ATF2 (Upon TCR activation p38 alpha monophosphorylated at threonine 180 phosphorylates ATF2 at thronine 71.)
72. MAPK9 {P} -> MAPK8 {P} (dashed line)
73. MAPK3 {P} -> MAPK1 {P} (dashed line)
74. REL {P} -> NFKB1 (dashed line)
75. MAPK9 {P} -> JUN (Stimulation of TCR induces the phosphorylation of JUN by ERK)
76. JUN drives transcription or translation of TNFRSF9 RNA (TCR activation leads to the upregulation of IL9, TNFRF9, CCR5 and IRF4.)
77. NFATC1 drives transcription or translation of OPRM1 RNA (TCR activation induces the NFAT mediated upregulation of IL17A, OPRM1, NFATC1, IL6, GATA3 and TGFB1)
78. REL {P} drives transcription or translation of CD83 RNA (TCR activation leads to the stimulation of NFKB mediated upregulation of VIM,CD83,IL15RA,FAS,IL1B,IL1A and MAP3K8)

Also drawn, without a connecting line: CD3D; TRA@; CD3G; CD3E; RELA {P}; MAPK3 {P}; FOS; IL17A RNA; IL9 RNA; VIM RNA; NFATC1 RNA; IL6 RNA; CCR5 RNA; IRF4 RNA; IL15RA RNA; FAS RNA; GATA3 RNA; TGFB1 RNA; IL1B RNA; IL1A RNA; MAP3K8 RNA

Gene products (92): MAP4K1, MAPK9, MAPK8, MAP2K2, LCP2, WAS, TRB, CBLB, CREB1, NFKB1, REL, RELA, JUN, CHUK, IKBKB, NFKBIA, FYB1, LCK, CD247, FOS, PTK2B, PRKCD, CARD11, ITK, PRKCQ, CDC42, FYN, SHC1, MAPK14, SH2B3, GAB2, CD3E, PAK1, GRAP2, MAPK3, PTPN11, GRB2, CD3D, PLCG1, CD3G, NFATC2, PSTPIP1, NCK1, RAF1, SOS1, MAP2K1, MAPK1, MALT1, BCL10, VAV3, ITPR1, VAV1, PIK3R2, LAT, PIK3R1, TRA, CD4, CD8A, ZAP70, CD28, AKT1, PDPK1, CBL, SKAP1, ICOS, ATF2, MAP3K14, MAP3K8, HRAS, MAP3K7, IKBKG, NFATC1, TRAF6, CRK, CRKL, DBNL, VIM, IL17A, IL1B, FAS, CD83, OPRM1, IL15RA, TGFB1, IL1A, TNFRSF9, GATA3, IL6, CCR5, IRF4, IL9, RIPK2

This is the pathway: T-cell receptor signaling
Homo sapiens pathway, WikiPathways WP69
Classified as: T cell receptor signaling pathway; T cell

The T-cell antigen receptor (TCR) complex is composed of a ligand-binding subunit, the α and β chains, and a signaling subunit, namely the CD3ε, γ and δ chains and the TCRζ chain. This complex participates in T-cell activation upon the presentation of the antigen peptide (derived from the foreign antigen) bound to the MHC (Class I and Class II) residing on antigen-presenting cells (APCs), including dendritic cells, macrophages and B cells. Co-stimulatory receptors, such as CD2, CD28, CD4, CD8, and integrin molecules, contribute to signal transduction by modulating the response threshold. All the above components along with accessory proteins essential for MHC are a part of the immunological synapse that initiates T-cell activation.

Protein tyrosine phosphorylation mediated by the Src family kinases Lck and Fyn, in turn regulated by CD45, is the initial event in TCR signaling. Lck is activated by the interaction of MHC and CD4 or CD8. It then induces the phosphorylation and activation of TCR-CD3 complex and eventually mediates Fyn activation. The activated Src kinases phosphorylate ITAMs (Immune receptor tyrosine-based activation motifs) present on CD3γ, δ, ε and ζ chain. The 70-kd ζ chain–associated protein kinase (ZAP70) is then recruited to the ITAMs followed by its phosphorylation and subsequent activation which results in further amplification of the response. These activated PTKs induce tyrosine phosphorylation of several polypeptides, including the transmembrane adaptor LAT (Linker Activator for T-Cells). Protein tyrosine phosphorylation subsequently leads to the activation of multiple pathways, including ERK (Extracellular Signal Regulated Kinase), JNK (c-Jun N-terminal Kinase), NF-κB (Nuclear factor of kappa light polypeptide gene enhancer in B-cells 1) and NFAT(Nuclear Factor of Activated T-Cells) pathways, which ultimately induce effector functions.

CD28 ligation by B7-1 or B7-2 helps in bringing the T-Cell and Antigen Presenting Cell membranes into close proximity. This event also provides a co-stimulatory signal leading to the production of IL-2 and T- cell activation. Besides CD28, many other transmembrane receptors also modulate specific elements of TCR signaling. CD28 and CD45 activate Lck which in turn induces the phosphorylation and activation of the TCR-CD3 complex and consequently, the tyrosine kinases Fyn and ZAP70. CD45 plays a role in antagonizing the effect of inhibitory proteins on T-cell activation. ZAP70 induces activation of LAT (Linker for Activation of T-Cells), an integral membrane adaptor protein which further binds to GADS (Growth Factor Receptor-Bound Protein-2-Related Adaptor Protein-2), SLP76 (SH2 Domain-Containing Leukocyte Protein-76), and ITK (IL-2 inducible T-cell kinase). This complex facilitates the activation of PLCG1 (Phospholipase-C-Gamma1) that is responsible for the production of the second messengers DAG (Diacylglycerol) and IP3 (Inositol Triphosphate). DAG activates proteins including PKCθ (Protein Kinase-C-Theta) and Ras, whereas IP3 leads to Ca2+ release from ER and also facilitates influx of extracellular calcium. Increased intracellular Ca2+ activates the phosphatase Calcineurin that dephosphorylates NFAT which then enters the nucleus and promotes transcription.

Activated LAT also binds multiple adaptor proteins including GRB2, GRAP (GRB2- Related Adaptor Protein) and GADS to facilitate activation of serine/threonine kinases such as Raf1, MEK (MAPK/ERK Kinase) and dual-specificity kinases ERK1/2 that are involved in activation of MAPKs (Mitogen activated protein kinases) resulting in the induction of transcription factor Elk1.

ZAP70 also activates IKKs via the CARD11 (Caspase recruitment domain family, member 11) -BCL10 (B-Cell CLL/lymphoma-10)-MALT1 (Mucosa Associated Lymphoid Tissue Lymphoma Translocation Gene-1) complex and MAP3K (activated by PKCθ) which in turn relieve NF-κB of IκB (NF-kappa-B inhibitor beta) and allow its nuclear translocation and transcriptional activation. ZAP70 also activates p38 via Vav, Rac and MKK3/6 (Mitogen-Activated Protein Kinase Kinase-3 / Mitogen-Activated Protein Kinase Kinase-6). p38 then activates the transcription factor ATF2 (Activating Transcription Factor-2).  Activated Rac also activates JNK via MEKK1 and MKK4/7 (MKK4 (Mitogen-Activated Protein Kinase Kinase-4/ Mitogen-Activated Protein Kinase Kinase-7) which eventually leads to activation of c-Jun mediated transcription.

SIT (SHP2-Interacting Transmembrane Adaptor Protein) and CTLA4 (Cytotoxic T-Lymphocyte Antigen-4) are transmembrane adaptor proteins that interact with the SHP2 (SH2-containing Protein tyrosine Phosphatase-2) and negatively regulate T-cell activation by inhibiting the phosphorylation of Fyn and CD28 respectively. CTLA4 has a greater affinity for its B7-1/B7-2ligands in comparison toCD28 and thus competes for them. During T-cell activation CTLA4 is endocytosed to quicken the response. ZAP70 facilitates translocation of CTLA4 to the membrane when the response needs to be controlled. PAG (Phosphoprotein Associated with Glycosphingolipid Microdomains), a transmembrane adaptor molecule is associated with CSK (c-Src Tyrosine Kinase), an inhibitor of Src-related protein tyrosine kinases. Overexpression of PAG inhibits TCR-mediated responses.  Dual specificity phosphatase 3 (DUSP3) or VHR is also induced by ZAP70 which consequently down regulates ERK activation and thus controls T-cell response.

Please access this pathway at NetSlim database.

Diagram labels: Legend; mRNA; Protein; Enzyme complex; Leads to through unknown mechanism; Negative regulation of gene expression; Auto catalysis; Acetylation; Methylation; Demethylation; Palmitoylation; Proteolytic cleavage; Induced catalysis; Induced activation; Small molecule; Molecule; Translocation; Plasma membrane; Cytoplasm; Extracellular; Endosome; Endoplasmic reticulum; Golgi apparatus; Mitochondrion; Nucleus